MYOD1: innate immunity interactions
Curated in InnateDB. Organism: Homo sapiens.

MECP2 interacts with MYOD1 (transcriptional regulation; MYOD1 dna). chromatin immunoprecipitation assay, gastric adenocarcinoma cell line, PMID 28131747